Curated lipid reactions of one Homo sapiens enzyme (SwissLipids):

1. 1,2,3-tri-(9Z-octadecenoyl)-glycerol + H2O => 1,2-di-(9Z-octadecenoyl)-glycerol + (9Z)-octadecenoate + H(+) (RHEA:38381)
2. H2O + 2,3-di-(9Z-octadecenoyl)-sn-glycerol => (9Z)-octadecenoate + H+ + 2-(9Z)-octadecenoylglycerol (RHEA:38384)
3. H2O + (9Z-octadecenoyl)-cholesterol => H+ + cholesterol + (9Z)-octadecenoate (RHEA:33876)
4. 1,2,3-tri-(9Z-octadecenoyl)-glycerol + H2O => (9Z)-octadecenoate + di-(9Z)-octadecenoylglycerol + H+ (RHEA:38576)

This is LIPE (Hormone-sensitive lipase, Q05469), Homo sapiens.